A drug

Properties:
- Formula: C18H24N5O8P
- Exact mass: 469.1363
- Mol weight: 469.39

Efficacy:
- Cardiotonic, Phosphodiesterase inhibitor

Pathways of the targets:
- Calcium signaling pathway (hsa04020)
- cGMP-PKG signaling pathway (hsa04022)
- cAMP signaling pathway (hsa04024)
- Apelin signaling pathway (hsa04371)
- Insulin signaling pathway (hsa04910)
- Glucagon signaling pathway (hsa04922)
- Regulation of lipolysis in adipocytes (hsa04923)
- Aldosterone synthesis and secretion (hsa04925)

Class:
- Cardiovascular agent
- DG01703  Cardiotonic

The drug described above: Bucladesine (INN)
KEGG drug D07546

Classification:
- Anatomical Therapeutic Chemical (ATC) classification > C CARDIOVASCULAR SYSTEM > C01 CARDIAC THERAPY > C01C CARDIAC STIMULANTS EXCL. CARDIAC GLYCOSIDES > C01CE Phosphodiesterase inhibitors > C01CE04 Bucladesine
- Drug groups > Cardiovascular agent > DG01703  Cardiotonic > DG00230  Bucladesine
- Target-based classification of drugs > Enzymes > Hydrolases (EC3) > Phosphodiesterases > PDE

Comment:
- Cyclic AMP derivative
- ATC code: C01CE04
- Chemical structure group: DG00230
- Product (DG00230): D01238<JP>

Cross-references:
- CAS: 362-74-3
- PubChem: 51091868
- LigandBox: D07546
- NIKKAJI: J33.134A
